M1: Aminopeptidase N
Class: enzyme

Members:
1. Aminopeptidase N: ANPEP (alanyl aminopeptidase, membrane)
2. Aminopeptidase O: AOPEP (aminopeptidase O (putative))
3. Aminopeptidase Q: LVRN (laeverin)
4. Arginyl aminopeptidase: RNPEP (arginyl aminopeptidase)
5. Arginyl aminopeptidase-like 1: RNPEPL1 (arginyl aminopeptidase like 1)
6. Endoplasmic reticulum aminopeptidase 1: ERAP1 (endoplasmic reticulum aminopeptidase 1)
7. Endoplasmic reticulum aminopeptidase 2: ERAP2 (endoplasmic reticulum aminopeptidase 2)
8. Glutamyl aminopeptidase: ENPEP (glutamyl aminopeptidase)
9. Leucyl-cysteinyl aminopeptidase: LNPEP (leucyl and cystinyl aminopeptidase)
10. Leukotriene A4 hydrolase: LTA4H (leukotriene A4 hydrolase)
11. Puromycin-sensitive aminopeptidase: NPEPPS (aminopeptidase puromycin sensitive)
12. TRH-specific aminopeptidase: TRHDE (thyrotropin releasing hormone degrading enzyme)